(S)-allantoin degradation in Escherichia coli O157:H7

Class: Nitrogen metabolism

Member: Ureidoglycolate lyase, gene allA (Z0659), UniProt P63486, EC 4.3.2.3
  (S)-ureidoglycolate = urea + glyoxylate [RHEA:11304]
  Cofactors: Ni(2+)
  Function: Catalyzes the catabolism of the allantoin degradation intermediate (S)-ureidoglycolate, generating urea and glyoxylate. Involved in the anaerobic utilization of allantoin as sole nitrogen source. Reinforces the induction of genes involved in the degradation of allantoin and glyoxylate by producing glyoxylate.
  Evidence for the pathway: by sequence model
Member: Oxamate carbamoyltransferase subunit AllH, gene allH (Z0675), UniProt P0AAS6, EC 2.1.3.5
  N-carbamoyl-2-oxoglycine + phosphate => oxamate + carbamoyl phosphate [RHEA:22984]
  Cofactors: Mg(2+)
  Function: Component of a carbamoyltransferase involved in the anaerobic nitrogen utilization via the assimilation of allantoin. Catalyzes the conversion of oxalurate (N-carbamoyl-2-oxoglycine) to oxamate and carbamoyl phosphate.
  Evidence for the pathway: by similarity
Member: Carbamate kinase, gene allK (Z0676), UniProt Q8XCV5, EC 2.7.2.2
  carbamoyl phosphate + ADP + H2O + H(+) => hydrogencarbonate + NH4(+) + ATP [RHEA:10152]
  carbamoyl phosphate + ADP => carbamate + ATP [RHEA:30755]
  carbamate + H2O + H(+) => hydrogencarbonate + NH4(+) [RHEA:57716]
  Location: Cytoplasm
  Function: Kinase involved in the anaerobic nitrogen utilization via the assimilation of allantoin. Catalyzes the transfer of a phosphate group from carbamoyl phosphate to ADP to produce ATP and leave carbamate, which spontaneously hydrolyzes to ammonia and hydrogencarbonate.
  Evidence for the pathway: by similarity

Sub-pathway: oxalurate from (S)-ureidoglycolate
Step 1 of 1: Ureidoglycolate dehydrogenase (NAD(+)), gene allD (Z0672), UniProt P58408, EC 1.1.1.350
  (S)-ureidoglycolate + NAD(+) = N-carbamoyl-2-oxoglycine + NADH + H(+) [RHEA:15329]
  Location: Cytoplasm
  Function: AllD plays a pivotal role as a metabolic branch-point enzyme in nitrogen utilization via the assimilation of allantoin. It is able to utilize allantoin as a sole source of nitrogen under anaerobic conditions. Catalyzes the oxidation of ureidoglycolate to oxalurate.
  Evidence for the pathway: by similarity
